One subsystem of Curated model of A. baumannii AB5075 (BioModels MODEL2406250009), a genome-scale metabolic model of Acinetobacter baumannii AB5075: 1 reaction and 4 genes.
The model assigns no subsystems; reactions are grouped by the KEGG pathway of their KEGG reaction, so a group may be only a fragment of its pathway.

1. Acetyl-CoA carboxylase, EC 6.4.1.2
   Acetyl-CoA + ATP + Bicarbonate -> ADP + H+ + Malonyl-CoA + Phosphate  (cytosol)
   Genes: (ABUW_1697 and ABUW_1696 and ABUW_3274) or ABUW_3274 or (ABUW_1696 and ABUW_0623 and ABUW_3274) or (ABUW_1697 and ABUW_0623 and ABUW_1696 and ABUW_3274)

Subsystem: Aflatoxin biosynthesis